Latamoxef Action Pathway (PW176962)

Organism: Escherichia coli
Category: Drug Action

Description
Latamoxef is a broad- spectrum beta-lactam antibiotic similar in structure to the cephalosporins except for the substitution of an oxaazabicyclo moiety for the thiaazabicyclo moiety of certain cephalosporins. Latamoxef exhibits an anti-bacterial mechanism of actyion. It works by binding to and inhibiting bacterial penicillin-binding proteins (PBPs).5 In Escherichia coli, it has a strong affinity toward PBPs 3 and an unknown action on 1A. Upon binding to PBPs, ertapenem inhibits bacterial cell wall synthesis by interfering with the lengthening and strengthening of the peptidoglycan portion of the cell wall, thereby inhibiting cell wall synthesis.

Proteins
Penicillin-binding protein 1A (mrcA, P02918)

Compounds and other labels in the diagram
D-Alanine; D-Aspartic acid; Latamoxef; Penicillin; Peptide

References
PMID 29126136, PMID 32119447